Pathway figure: Full Functional Sex Reversal Achieved Through Silencing of MroDmrt11E Gene in Macrobrachium rosenbergii: Production of All-Male Monosex Freshwater Prawn
Paper: Full Functional Sex Reversal Achieved Through Silencing of MroDmrt11E Gene in Macrobrachium rosenbergii: Production of All-Male Monosex Freshwater Prawn. Hai-Jing Xu, et al. Front Endocrinol (Lausanne). 2021;12:772498. PMC8970045, F4
Possible Homo sapiens genes, matched automatically to the figure's text: TRA, WNT4, CDK2, PCNA, CHD1

Caption: (A) The sex-related candidate unigenes enriched in putative sexual differentiation pathway by the comparative transcriptomic analysis of MroDmrt11E knockdown. The primary upregulated transcripts (red color) and the downregulated transcripts (green color) were briefly profiled in the signaling pathway. The genes with gray color possibly participated in the sexual differentiation but did not show significant differential expression by MroDmrt11E knockdown. (B) The brief relationship among Dmrt gene family and Mr-IAG was summarized to evaluate their potential influences involved in the sexual differentiation of M. rosenbergii.
